Alternate Carbon source in Shigella dysenteriae Sd197
Subsystem of iSDY_1059, a genome-scale metabolic model of Shigella dysenteriae Sd197. It holds 1 reaction and 1 gene.

1. Raffinose hydrolase (RAFHpp), EC 3.2.1.26
   H2O + Raffinose -> D-Fructose + Melibiose  (periplasm)
   Genes: SDY_2558
   MetaNetX MNXR143330